# ESR2
Type: protein
Organism: Homo sapiens
Identifier: Q92731
Protein name: Estrogen receptor beta

Curated causal relations that act on it:
1. ESR1 (Estrogen receptor) up-regulates ESR2 by binding.
  Evidence (PMID 10022879; Homo sapiens): It was recently shown that er? And er? Could form a heterodimer complex both in vitro and in vivo
2. 17beta-estradiol (small molecule) up-regulates ESR2 by chemical activation.
  Evidence (PMID 17478088; Homo sapiens, breast cancer cell): Oestrogen receptors (er)alpha and beta modify the expression of genes involved in cell growth, proliferation and differentiation through binding to oestrogen response elements (eres) located in a number of gene promoters.
3. 17beta-estradiol (small molecule) up-regulates the activity of ESR2 by chemical activation.
  Evidence (PMID 9048584; in vitro): In total 37 substances were tested for both ER subtypes (Fig. 3 and Table 1). In Fig. 3 several examples of typical competitor curves obtained are shown. In all cases monophasic curves were obtained for compounds with significant affinity. . The present study is the first in which the ligand binding properties of both ER subtypes are measured separately, and caution is needed when comparing RBAs from this study with the previous studies involving mixtures of ER subtypes.
4. biphenyl-4,4'-diol (chemical) up-regulates the activity of ESR2 by chemical activation.
  Evidence (PMID 9751507; in vitro): Bisphenol A is an equally strong agonist for ERα as for ERβ, and the same is true for 4,4′-biphenol, which differs from bisphenol A in that it lacks the propane group between the phenolic rings.
5. bisphenol A (chemical) up-regulates the activity of ESR2 by chemical activation.
  Evidence (PMID 9751507; in vitro): Bisphenol A is an equally strong agonist for ERα as for ERβ, and the same is true for 4,4′-biphenol, which differs from bisphenol A in that it lacks the propane group between the phenolic rings.
6. diethylstilbestrol (chemical) up-regulates the activity of ESR2 by chemical activation.
  Evidence (PMID 9048584; in vitro): In total 37 substances were tested for both ER subtypes (Fig. 3 and Table 1). In Fig. 3 several examples of typical competitor curves obtained are shown. In all cases monophasic curves were obtained for compounds with significant affinity. . The present study is the first in which the ligand binding properties of both ER subtypes are measured separately, and caution is needed when comparing RBAs from this study with the previous studies involving mixtures of ER subtypes.
7. dutasteride (chemical) up-regulates ESR2 by chemical activation.
  Evidence (Other; Homo sapiens; Selleck)
8. estramustine (chemical) up-regulates the activity of ESR2 by chemical activation.
  Evidence (PMID 14755680; Homo sapiens): A variety of new estrogenic/anti‐estrogenic/selective estrogen receptor modulator (SERM)‐like compounds, including 2‐methoxyestradiol, genistein, resveratrol, licochalcone, Raloxifene, ICI 182,780, and estramustine are being evaluated for their potential in the next generation of PCa therapies.
9. estriol (small molecule) up-regulates the activity of ESR2 by chemical activation.
  Evidence (PMID 9048584; in vitro): In total 37 substances were tested for both ER subtypes (Fig. 3 and Table 1). In Fig. 3 several examples of typical competitor curves obtained are shown. In all cases monophasic curves were obtained for compounds with significant affinity. . The present study is the first in which the ligand binding properties of both ER subtypes are measured separately, and caution is needed when comparing RBAs from this study with the previous studies involving mixtures of ER subtypes.
10. estrone (small molecule) up-regulates the activity of ESR2 by chemical activation.
  Evidence (PMID 9048584; in vitro): In total 37 substances were tested for both ER subtypes (Fig. 3 and Table 1). In Fig. 3 several examples of typical competitor curves obtained are shown. In all cases monophasic curves were obtained for compounds with significant affinity. . The present study is the first in which the ligand binding properties of both ER subtypes are measured separately, and caution is needed when comparing RBAs from this study with the previous studies involving mixtures of ER subtypes.
11. genistein (chemical) up-regulates the activity of ESR2 by chemical activation.
  Evidence (PMID 9048584; in vitro): In total 37 substances were tested for both ER subtypes (Fig. 3 and Table 1). In Fig. 3 several examples of typical competitor curves obtained are shown. In all cases monophasic curves were obtained for compounds with significant affinity. . The present study is the first in which the ligand binding properties of both ER subtypes are measured separately, and caution is needed when comparing RBAs from this study with the previous studies involving mixtures of ER subtypes.
12. perfluorohexanesulfonic acid (chemical) up-regulates the activity of ESR2 by chemical activation.
  Evidence (PMID 23764977; in vitro): Seven PFCs [perfluorohexane sulfonate (PFHxS), perfluorooctane sulfonate (PFOS), perfluorooctanoate (PFOA), perfluorononanoate (PFNA), perfluorodecanoate (PFDA), perfluoroundecanoate (PFUnA), and perfluorododecanoate (PFDoA)] were analyzed in vitro for their potential to affect estrogen receptor (ER) and androgen receptor (AR) transactivity as well as aromatase enzyme activity. The PFCs were assessed as single compounds and in an equimolar mixture. PFHxS, PFOS and PFOA significantly induced the ER transactivity, whereas PFHxS, PFOS, PFOA, PFNA and PFDA significantly antagonized the AR activity in a concentration-dependent manner.
13. perfluorooctane-1-sulfonic acid (chemical) up-regulates the activity of ESR2 by chemical activation.
  Evidence (PMID 23764977; in vitro): Seven PFCs [perfluorohexane sulfonate (PFHxS), perfluorooctane sulfonate (PFOS), perfluorooctanoate (PFOA), perfluorononanoate (PFNA), perfluorodecanoate (PFDA), perfluoroundecanoate (PFUnA), and perfluorododecanoate (PFDoA)] were analyzed in vitro for their potential to affect estrogen receptor (ER) and androgen receptor (AR) transactivity as well as aromatase enzyme activity. The PFCs were assessed as single compounds and in an equimolar mixture. PFHxS, PFOS and PFOA significantly induced the ER transactivity, whereas PFHxS, PFOS, PFOA, PFNA and PFDA significantly antagonized the AR activity in a concentration-dependent manner.
14. perfluorooctanoic acid (chemical) up-regulates the activity of ESR2 by chemical activation.
  Evidence (PMID 23764977; in vitro): Seven PFCs [perfluorohexane sulfonate (PFHxS), perfluorooctane sulfonate (PFOS), perfluorooctanoate (PFOA), perfluorononanoate (PFNA), perfluorodecanoate (PFDA), perfluoroundecanoate (PFUnA), and perfluorododecanoate (PFDoA)] were analyzed in vitro for their potential to affect estrogen receptor (ER) and androgen receptor (AR) transactivity as well as aromatase enzyme activity. The PFCs were assessed as single compounds and in an equimolar mixture. PFHxS, PFOS and PFOA significantly induced the ER transactivity, whereas PFHxS, PFOS, PFOA, PFNA and PFDA significantly antagonized the AR activity in a concentration-dependent manner.
15. afimoxifene (chemical) down-regulates the activity of ESR2 by chemical inhibition.
  Evidence (PMID 9048584; in vitro): In total 37 substances were tested for both ER subtypes (Fig. 3 and Table 1). In Fig. 3 several examples of typical competitor curves obtained are shown. In all cases monophasic curves were obtained for compounds with significant affinity. . The present study is the first in which the ligand binding properties of both ER subtypes are measured separately, and caution is needed when comparing RBAs from this study with the previous studies involving mixtures of ER subtypes.
16. fulvestrant (chemical) down-regulates the activity of ESR2 by chemical inhibition.
  Evidence (PMID 12113237; Homo sapiens, breast cancer cell): Fulvestrant (Faslodex, formerly ICI 182,780) is a potent steroidal antiestrogen that mediates its effects by estrogen receptor downregulation.
17. tamoxifen (chemical) down-regulates the activity of ESR2 by chemical inhibition.
  Evidence (PMID 20512796; Homo sapiens): Estrogen receptor-alpha (ER) antagonists have been widely used for breast cancer therapy. Despite initial responsiveness, hormone-sensitive ER-positive cancer cells eventually develop resistance to ER antagonists. It has been shown that in most of these resistant tumor cells, the ER is expressed and continues to regulate tumor growth. Recent studies indicate that tamoxifen initially acts as an antagonist, but later functions as an ER agonist, promoting tumor growth.
18. tamoxifen citrate (chemical) down-regulates the activity of ESR2 by chemical inhibition.
  Evidence (PMID 20512796; Homo sapiens): Estrogen receptor-alpha (ER) antagonists have been widely used for breast cancer therapy. Despite initial responsiveness, hormone-sensitive ER-positive cancer cells eventually develop resistance to ER antagonists. It has been shown that in most of these resistant tumor cells, the ER is expressed and continues to regulate tumor growth. Recent studies indicate that tamoxifen initially acts as an antagonist, but later functions as an ER agonist, promoting tumor growth.
19. NR0B2 (Nuclear receptor subfamily 0 group B member 2) represses the expression of ESR2 by transcriptional regulation (indirect).
  Evidence (PMID 10648597; Homo sapiens): These novel insights provide a mechanistic explanation for the inhibitory role of shp in nuclear receptor signaling, and they may explain how shp functions as a negative coregulator or corepressor for ligand-activated receptors, a novel and unique function for an orphan nuclear receptor.